Caption: The underlying mechanism of combination of AF and ICG-001.
Paper: Auranofin and ICG-001 Emerge Synergistic Anti-tumor Effect on Canine Breast Cancer by Inducing Apoptosis via Mitochondrial Pathway. Zhaoyan Lin, et al. Front Vet Sci. 2021;8:772687. PMC8714754, F8
Pathway figure: Auranofin and ICG-001 Emerge Synergistic Anti-tumor Effect on Canine Breast Cancer by Inducing Apoptosis via Mitochondrial Pathway
